Organism: Rattus norvegicus
Source: PhosphoSitePlus kinase-substrate dataset
Notation: residue and position, then seven residues on each side, with modifiable residues in lower case

Substrates (2):
- Nfkbia (NFKB inhibitor alpha): S32 LVDDRHDsGLDsMKD (in vitro); S36 RHDsGLDsMKDEDyE (in vitro)
- Snap23 (synaptosome associated protein 23): S120 NVVsKQPsRITNGQP in SNAP-25 (in vivo); S95 NRTKNFEsGKNYKAt in SNAP-25 (in vivo)

Kinase: Ikbkb (inhibitor of nuclear factor kappa B kinase subunit beta)
